tryptophan synthesis in Arabidopsis thaliana
Subsystem of OptFlux repository model Arabidopsis_core_model, a genome-scale metabolic model of Arabidopsis thaliana. It holds 6 reactions and 15 genes.

1. ANT synthase, EC 4.1.3.27
   Chorismate + Glutamine -> H+, proton + Pyruvate + Glutamate + Anthranilate  (chloroplast)
   Genes: 2*(AT1G24807) and 2*(AT3G55870 or ASA1 or ASA2)

2. ANT PR-transferase, EC 2.4.2.18
   5-Phosphoribosyl 1-pyrophosphate + Anthranilate -> H+, proton + Diphosphate, Pyrophosphate + 5-Phosphoribosyl-anthranilate  (chloroplast)
   Genes: TRP1

3. Ind-GP synthase, EC 4.1.1.48
   H+, proton + 1-(2-Carboxyphenylamino)-1-deoxy-D-ribulose 5-phosphate -> H2O, water + CO2, carbon dioxide + Indole-glycerol 3-phosphate  (chloroplast)
   Genes: AT5G48220 or AT2G04400

4. Ind-GP lyase, EC 4.1.2.8
   Indole-glycerol 3-phosphate -> Glyceraldehyde 3-phosphate + Indole  (chloroplast)
   Genes: TSA1 or AT4G02610

5. Trp synthase, EC 4.2.1.20, 4.2.1.222
   Serine + Indole -> H2O, water + Tryptophan  (chloroplast)
   Genes: TSA1 and (TSB2 or TSB1)

6. PR-ANT isomerase, EC 5.3.1.24
   5-Phosphoribosyl-anthranilate -> 1-(2-Carboxyphenylamino)-1-deoxy-D-ribulose 5-phosphate  (chloroplast)
   Genes: PAI2 or PAI3 or PAI1